Organism: Arabidopsis thaliana
Assembly: Heterotetramer

Components:
1. jasmonates (CHEBI:24937), 1 copy
2. zinc(2+) (CHEBI:29105), 3 copies
3. COI1 (Coronatine-insensitive protein 1, UniProt O04197), 1 copy
4. RBX1A (RING-box protein 1a, UniProt Q940X7), 1 copy
5. CUL1 (Cullin-1, UniProt Q94AH6), 1 copy
6. ASK9 (SKP1-like protein 9, UniProt Q9LSX9), 1 copy

EC: 2.3.2.27
Evidence: biological system reconstruction evidence based on inference from background scientific knowledge used in manual assertion (ECO:0005547)
References: PMID 20927106, PMID 21554755

Complex: SCF(COI1) ubiquitin ligase complex, variant CUL1-RBX1A-ASK9
Complex Portal accession: CPX-1436
Also called: CRL1 complex; SCF-COI1 ubiquitin-ligase complex; Cullin-RING Ligase 1 complex; Cullin-RING ubiquitin Ligase 1 complex; Cullin-Really Interesting New Gene E3 Ligase 1; Cullin-RING E3 ubiquitin ligase 1

SCF(COI1) is a member of the SCF (Skp1-Cullin-F-box) E3 ubiquitin ligase family, which catalyse the last step of ubiquitination cascade, promoting transfer of ubiquitin from an E2 enzyme to form a covalent bond with a substrate lysine. It perceives jasmonate signal and degrades Jasmonate ZIM Domain (JAZ) proteins, which repress the transcription factor MYC2 (Q39204) that binds to cis-acting elements of jasmonate response genes.

Properties: CUL1 is rigid and elongated and functions as a scaffold in the complex. ASK9 binds to the N-terminal Cullin repeat region 1 of CUL1 (CR1) and acts as an adapter recruiting the F-box protein COI1 which binds jasmonate and the substrate JAZ proteins. RBX1A binds to the C-terminal cullin-homology domain of CUL1 (CH) and recruits the E2 enzyme. N-terminal tri-helical F-box motif of COI1 binds to ASK9 via its C-terminal horseshoe-shaped solenoid domain formed by 18 tandem leucine-rich repeats (LRR). The top surface of the COI1 LRR domain has three long intra-repeat loops (loop-2, loop-12 and loop-14) that are involved in hormone and polypeptide substrate binding. The short Glu200-Val220 sequence of JAZ family protein TIFY10A (Q9LMA8) functions as the JAZ1 degron. Inositol pentakisphosphate functions as a cofactor of COI1 and potentiates jasmonate perception by the complex.

Gene Ontology: jasmonic acid mediated signaling pathway (GO:0009867); response to jasmonic acid (GO:0009753); SCF ubiquitin ligase complex (GO:0019005)